AHSP (alpha hemoglobin stabilizing protein)
Signalling relations curated in SPIKE. Organism: Homo sapiens.

Interacts with: GCOM1 (Y2H) [PMID 16169070]; ZC3H12A (Y2H) [PMID 16189514, 17145710]; POLR2M (IP) [PMID 16169070]; HBA1 (Y2H) [PMID 17145710]